Reaction: 8,12-bis(2-carboxyethyl)-19-formyl-2,7,13,17-tetramethyl-3,18-divinylbiladiene-ab-1,15(21H)-dione (MNXM1363677) + Fe(2+) (MNXM1370983) + 3 Acceptor (MNXM8975) + 3 H2O (WATER) = 3 a reduced two electron carrier (MNXM36) + 3 O2 (MNXM735438) + Heme (MNXM78362)
Not balanced or not checked.
Compounds:
- 8,12-bis(2-carboxyethyl)-19-formyl-2,7,13,17-tetramethyl-3,18-divinylbiladiene-ab-1,15(21H)-dione (MNXM1363677; seedM:cpd33090), C34H32N4O7, charge -2, SMILES C=CC1=C(C=O)NC(C(=O)C2=C(C)C(CCC(=O)[O-])C(/C=C3/N=C(/C=C4/NC(=O)C(C)=C4C=C)C(C)=C3CCC(=O)[O-])=N2)=C1C
- Fe(2+) (MNXM1370983; chebi:29033), Fe, charge 2, SMILES [Fe+2]
- Acceptor (MNXM8975; keggC:C00028)
- H2O (WATER; mnx:WATER), H2O, charge 0, SMILES [H]O[H]
- a reduced two electron carrier (MNXM36; metacycM:Donor-H2), H4*, charge 0, SMILES [H][*]([H])([H])[H]
- O2 (MNXM735438; chebi:15379), O2, charge 0, SMILES O=O
- Heme (MNXM78362; seedM:cpd00028), C34H30FeN4O4, charge -2, SMILES C=CC1=C(C)C2=N/C1=C\C1=C(C)C(CCC(=O)[O-])=C3/C=C4\N=C(/C=C5/C(C)=C(C=C)/C(=C/2)N5[Fe]N13)C(C)=C4CCC(=O)[O-]

The same reaction in each source database:
- ModelSEED: 3 O2 + Heme + 2 H+ + 3 Donor-H2 = 3 H2O + Fe+2 + 3 Acceptor + 8,12-bis(2-carboxyethyl)-19-formyl-2,7,13,17-tetramethyl-3,18-divinylbiladiene-ab-1,15(21H)-dione

Names: heme oxygenase (mycobilin-producing)
EC numbers: 1.14.99.57 (heme oxygenase (mycobilin-producing))
Source identifiers: ModelSEED rxn42035
MetaNetX MNXR184378
